Target: PAXX
Organism: Homo sapiens
Identifier: Q9BUH6
Protein name: Protein PAXX

Regulation collected from pathway and interaction resources:
1. AR (Androgen receptor) regulates transcription of PAXX [HTRIdb; PMID 20610535]
2. Binding partners, no direction known: PAXX [DIP, HINT, IntAct; PMID 25574025, 25670504, 37256950]

Intercellular roles and location: intracellular